Organism: Homo sapiens
Location: Nucleus; nucleolus
General function: Involved in nucleotide binding
Specific function: Plays an essential role in the survival of diffuse-type gastric cancer cells. May be involved in regulation of gene expression at the post-transcriptional level or in ribosome biogenesis in cancer cells
Domains: RRM_1 (PF00076)

## Associated metabolites
Guanosine triphosphate

## Gene Ontology
Function: nucleic acid binding; nucleotide binding; binding

## References
PMID 14702039, PMID 15489334, PMID 18669648, PMID 19690332, PMID 18691976, PMID 17081983, PMID 18187866, PMID 19413330, PMID 15164053, PMID 19007248, PMID 15132771, PMID 14660641

Protein: Nucleolar protein 8 (gene NOL8, UniProt Q76FK4, HMDBP08492, locus 9q22.31); also called Nucleolar protein Nop132